KDM4A (Homo sapiens): relations recorded in Comparative Toxicogenomics Database
This database curates links between chemicals and genes. Its gene-to-gene pairs are inferred by rule, often only because both genes are linked to the same chemical, so the cited papers may not show a direct effect.

KDM4A has its state changed by AQP7 [PMID 11972053, 32406909]; AQP9 [PMID 11972053, 19341753, 32406909]; AS3MT [PMID 28537708, 32406909]; CTSL [PMID 23968587, 32406909]; GSTO1 [PMID 16930657, 32406909]; PNP [PMID 12928150, 19248796, 32406909]; SLCO1B1 [PMID 16479312, 32406909].
KDM4A is affected by 17beta-estradiol [PMID 31614463]; 2,3,7,8-tetrachlorodibenzodioxine [PMID 21570461, 22574217]; CGP 52608 [PMID 28238834]; FR900359 [PMID 37730182]; acrylamide [PMID 32763439]; aflatoxin B1 [PMID 27153756, 30157460]; arsenite(3-) [PMID 32406909]; benzo[a]pyrene [PMID 27901495, 30157460]; benzo[e]pyrene [PMID 30157460]; berberine [PMID 27311644]; caffeine [PMID 35688186]; cobalt dichloride [PMID 19320972, 19376846]; copper(II) sulfate [PMID 19549813]; crocidolite asbestos [PMID 29523930]; desferrioxamine B [PMID 23483119]; doxorubicin [PMID 29803840]; leflunomide [PMID 28988120]; methapyrilene [PMID 30157460]; nitric oxide [PMID 23546878]; progesterone [PMID 18037150]; rotenone [PMID 29955902]; sodium arsenite [PMID 30557709, 32844245]; sunitinib [PMID 31533062]; trichostatin A [PMID 15927959]; urethane [PMID 28818685].
KDM4A is affected by valproic acid [PMID 25979313, 29154799]; vorinostat [PMID 27188386].
KDM4A is in a complex with G3BP1; RORA.